Regulon: VCA0673 regulon
Species: Vibrio salmonicida LFI1238
Database: RegPrecise 3
Regulator family: LacI
Regulator locus tag: VSAL_I2465
Regulog: VCA0673 - Vibrionales
Regulator type: Transcription factor
Regulation mode: repressor
Size: 3 genes in 1 operons
Method: comparative genomics reconstruction; positions are relative to the first gene's start codon

Regulated operons:
- VSAL_I2463-VCA0671-VCA0673. Site: AAATGGGTACGCACCCATTT at -153 (score 6.6). Genes: VSAL_I2463: MFS transporter; VCA0671 (VSAL_I2464): hypothetical protein; VCA0673 (VSAL_I2465): Transcriptional regulator, LacI family.
